SLC6A6
Organism: Homo sapiens
Protein name: Sodium- and chloride-dependent taurine transporter

Ligands in cell-cell communication lists:
1. gamma-Aminobutyric acid: listed by MEBOCOST; metabolite transporter